Possible Homo sapiens genes, matched automatically to the figure's text: CD47, CXCR4, VCAM1, RASA1

Caption: Illustration of the compositions of MSCo/miR-132-3p and its protective effect on BMECs of ischemia stroke. (I) MSCo/miR-132-3p prolongs circulation time after intravenous injection, targets the ischemic cerebrum via SDF tropism, and uptake by BMECs through binding to inflammation-upregulated VCAM-1. (II) The escape of MSCo/miR-132-3p from the lysosome under DOPE HII phase transition and the following anti-oxidative stress and anti-apoptotic effects through the RASA1/RAS/PI3K/AKT pathway of BMECs
Paper: Artificial mesenchymal stem cell extracellular vesicles enhanced ischemic stroke treatment through targeted remodeling brain microvascular endothelial cells. Shengnan Li, et al. Acta Pharm Sin B. 2025 Aug;15(8). PMC12399237, F1
Pathway figure: Illustration of the compositions of MSCo/miR-132-3p and its protective effect on BMECs of ischemia stroke
